MNXR165526: 1,3-alpha-oligoglucan phosphorylase

Reaction: [(1->3)-alpha-D-glucosyl](n) + phosphate = [(1->3)-alpha-D-glucosyl](n-1) + beta-D-glucose 1-phosphate
Not balanced or not checked.
EC numbers: 2.4.1.334 (1,3-alpha-oligoglucan phosphorylase)

The same reaction in each source database:
- Rhea 12328: [(1->3)-alpha-D-glucosyl](n) + phosphate = [(1->3)-alpha-D-glucosyl](n-1) + beta-D-glucose 1-phosphate
